BirA - Clostridia-2
Clostridia-2, RegPrecise 3

Biological process: Biotin biosynthesis
Effector: Biotin
Regulator family: BirA
Regulator type: Transcription factor
Regulation mode: repressor
Genomes: Clostridium difficile 630 (4 genes); Clostridium bartlettii DSM 16795 (1 genes); Clostridium hiranonis DSM 13275 (1 genes)
Most common sites: ATGTAAAC-(16)-GTTGACAA, TAGTAAAC-(16)-GTTGACCA, AAGTAAAC-(16)-GTTGACAA, ATGTTAAC-(16)-GTTAACGT, AGGTAAAC-(16)-GTTGACAT

Regulated gene orthologs, most conserved first:
- bioY2 (Substrate-specific component BioY of biotin ECF transporter): 2 of 3 genomes (CLOBAR_00985, CLOHIR_02034)
- bioY (Substrate-specific component BioY of biotin ECF transporter): 1 of 3 genomes (CD2971)
- yhfS (Acetyl-CoA acetyltransferase (EC 2.3.1.9)): 1 of 3 genomes (CD2970)
- yhfT (Long-chain-fatty-acid--CoA ligase (EC 6.2.1.3)): 1 of 3 genomes (CD2969)
- bioB (Biotin synthase (EC 2.8.1.6)): 1 of 3 genomes (CD0297)
